Data on one enzyme class from the literature (BRENDA)

Barbier, T.; Collard, F.; Zuniga-Ripa, A.; Moriyon, I.; Godard, T.; Becker, J.; Wittmann, C.; Van Schaftingen, E.; Letesson, J.J. Erythritol feeds the pentose phosphate pathway via three new isomerases leading to D-erythrose-4-phosphate in Brucella (2014), Proc. Natl. Acad. Sci. USA, 111, 17815-17820.
Organisms: Brucella abortus, Brucella abortus 2308
Natural substrates and products: D-erythrulose 4-phosphate <=> D-erythrose 4-phosphate (the enzyme participates in erythritol catabolism. Erythritol is an important nutrient for Brucella, a worldwide pathogen that finds this four-carbon polyol in genital tissues) [Brucella abortus, Brucella abortus 2308]
Substrates and products: D-erythrulose 4-phosphate <=> D-erythrose 4-phosphate [Brucella abortus, Brucella abortus 2308]
Function: metabolism (the enzyme participates in erythritol catabolism. Erythritol is an important nutrient for Brucella, a worldwide pathogen that finds this four-carbon polyol in genital tissues) [Brucella abortus]
pH optimum: 8 (assay at) [Brucella abortus]
Temperature optimum: 30 °C (assay at) [Brucella abortus]
Cloning: rpiB is inserted into a pET15b vector, which allows expression of N-terminal His-tagged proteins in Escherichia coli Bl21pLysS [Brucella abortus]

Terada, T.; Mukae, H.; Ohashi, K.; Hosomi, S.; Mizoguchi, T.; Uehara, K. Characterization of an enzyme which catalyzes isomerization and epimerization of D-erythrose 4-phosphate (1985), Eur. J. Biochem., 148, 345-351.
Organisms: Bos taurus
Substrates and products: D-erythrose 4-phosphate -> D-erythrulose 4-phosphate (product: initially D-threose 4-phosphate is also formed. After 240 min, about 90% of tetrose 4-phosphate is D-erythrulose 4-phosphate, 5% is D-threose 4-phosphate); D-ribulose-5-phosphate -> D-xylulose 5-phosphate (product: strong D-ribulose-5-phosphate 3-epimerase activity, reaction of EC 5.1.3.1); D-threose 4-phosphate -> D-erythrulose 4-phosphate (130% of the activity with D-erythrose 4-phosphate; product: D-threose 4-phosphate isomerizes non-enzymatically more easily than D-erythrose 4-phosphate to D-erythrulose 4-phosphate); enzyme can catalyze simultaneously both the isomerization and epimerization of D-erythrose 4-phosphate to D-erythrulose 4-phosphate and D-threose 4-phosphate. No isomerase activity with D-glyceraldehyde 3-phosphate, D-ribose 5-phosphate, D-glucose 6-phosphate and D-fructose 6-phosphate
Inhibitors (-): HgCl2 (0.1 mM, 100% inhibition of D-erythrose 4-phosphate isomerase activity); pentulose 5-phosphate (i.e. enzymatic equilibrium mixture of D-ribulose 5-phosphate and D-xylulose 5-phosphate, 1 mM, 63% inhibition); potassium phosphate (10 mM, 45% inhibition of D-erythrose 4-phosphate isomerase activity); Sodium sulfate (20 mM, 66% inhibition of D-erythrose 4-phosphate isomerase activity)
Specific activity: 9.05 µmol/min/mg (substrate D-erythrose 4-phosphate, pH 7.0, 30°C); 6570 µmol/min/mg (substrate D-ribulose-5-phosphate, pH 7.0, 30°C)
Source tissue: liver
Subunits: dimer (2 * 22500, SDS-PAGE)
Molecular weight: 22500 Da (2 * 22500, SDS-PAGE); 43000 Da (gel filtration)
pH optimum: 8.5
pI: 4.8 (isoelectric focusing)
pH stability: 6.5-9.5 (22 h, 0°C, stable)
Thermal stability: 65 °C (10 min, stable)
Storage: 4°C, 10 mM Bistris/HCl buffer (pH 7.0), stable for about six months without any loss of enzymatic activity

Enzyme: EC 5.3.1.34: D-erythrulose 4-phosphate isomerase.
BRENDA pathways: pentose phosphate pathway; photosynthesis
KEGG pathways: Biosynthesis of secondary metabolites; Carbon fixation in photosynthetic organisms; Microbial metabolism in diverse environments; Pentose and glucuronate interconversions; Pentose phosphate pathway
MetaCyc pathways: Bifidobacterium shunt; Calvin-Benson-Bassham cycle; D-apionate degradation I (xylose isomerase family decarboxylase); D-apionate degradation II (RLP decarboxylase); D-threitol degradation; L-threitol degradation; Rubisco shunt; erythritol degradation I; erythritol degradation II; formaldehyde assimilation II (assimilatory RuMP Cycle); formaldehyde assimilation III (dihydroxyacetone cycle); heterolactic fermentation; pentose phosphate pathway (non-oxidative branch) I; pentose phosphate pathway (non-oxidative branch) II; pentose phosphate pathway (partial)
Barbier 2014, Names used: eryI [Brucella abortus]; RpiB [Brucella abortus]